2,3-dinor-8-iso-prostaglandin-F(2alpha)
Mus musculus, Comparative Toxicogenomics Database, MeSH C476546

Effects on cell and tissue processes:
- [Heroin affects prostaglandin metabolic process] which results in decreased abundance of 2,3-dinor-8-iso-prostaglandin-F(2alpha), in Liver (PMID 36502556)
